# (2R)-sulfolactate sulfo-lyase
EC 4.4.1.24
Class: Lyases > Carbon-sulfur lyases > Carbon-sulfur lyases (only sub-subclass identified to date)
Systematic name: (2R)-3-sulfolactate hydrogensulfite-lyase (pyruvate-forming)
Also called: Suy; SuyAB; 3-sulfolactate bisulfite-lyase; sulfolactate sulfo-lyase (ambigious); (2R)-3-sulfolactate bisulfite-lyase (pyruvate-forming)

[Reaction]
(2R)-3-sulfolactate = pyruvate + hydrogensulfite

[Reactions in KEGG]
(2R)-3-Sulfolactate <=> Pyruvate + HSO3- (R07633)

[Substrates]
(2R)-3-sulfolactate

[Products]
pyruvate; hydrogensulfite

[Pathways]
Cysteine and methionine metabolism (map00270)
Metabolic pathways (map01100)

[Comment]
Requires iron(II). This inducible enzyme participates in cysteate degradation by the bacterium Paracoccus pantotrophus NKNCYSA and in 3-sulfolactate degradation by the bacterium Chromohalobacter salexigens. The enzyme is specific for the (R) isomer of its substrate.

[Orthologs]
(2R)-sulfolactate sulfo-lyase subunit alpha (suyA, K16845)
(2R)-sulfolactate sulfo-lyase subunit beta (suyB, K16846)

[History]
EC 4.4.1.24 created 2006, modified 2011

[References]
Graham DE and White RH. Elucidation of methanogenic coenzyme biosyntheses: from spectroscopy to genomics. Nat Prod Rep 19:133-47 (2002) PMID:12013276
Rein U et al. Dissimilation of cysteate via 3-sulfolactate sulfo-lyase and a sulfate exporter in Paracoccus pantotrophus NKNCYSA. Microbiology 151:737-47 (2005) PMID:15758220
Denger K and Cook AM. Racemase activity effected by two dehydrogenases in sulfolactate degradation by Chromohalobacter salexigens: purification of (S)-sulfolactate dehydrogenase. Microbiology 156:967-74 (2010) PMID:20007648
